Thiamine disulfide nitrate (JAN)
KEGG drug D04890

[Properties]
- Formula: C24H36N8O4S2. 2NO3
- Exact mass: 688.2057
- Mol weight: 688.74

[Efficacy]
- Supplement (vitamin B1)

[Comment]
- Vitamin B1 derivative

[Cross-references]
- PubChem: 47206654
- LigandBox: D04890
